Ank (MGI:MGI:3045421)
GO-CAM causal activity model. Organism: Mus musculus.

Annotated activities:
- Ank acts causally upstream of or within regulation of bone mineralization [PMID 7276519]
Other statements:
- Ank (located in plasma membrane) [PMID 10894769]